Pyruvate fermentation to lactate in Streptococcus mutans serotype c (strain ATCC 700610 / UA159)

Class: Fermentation

Sub-pathway: (S)-lactate from pyruvate
Step 1 of 1: L-lactate dehydrogenase, gene ldh (SMU_1115), UniProt P26283, EC 1.1.1.27
  (S)-lactate + NAD(+) = pyruvate + NADH + H(+) [RHEA:23444]
  Regulation: Allosterically activated by fructose 1,6-bisphosphate (FBP).
  Location: Cytoplasm
  Function: Catalyzes the conversion of lactate to pyruvate.
  Evidence for the pathway: by sequence model
